Target: ribosomal protein S6 kinase A5
Class: enzyme
Family: MSK subfamily
Genes: human RPS6KA5; mouse Rps6ka5; rat Rps6ka5

Ligands:
SB-747651A (inhibitor, inhibition; pIC50 9.3; human; PMID 15955699)
compound 23 [PMID: 35816678] (inhibitor, inhibition; pIC50 6.8; human; PMID 35816678)
compound 24 [PMID: 15955699] (inhibitor, inhibition; pIC50 8.9; human; PMID 15955699)